One subsystem of iEC1344_C, a genome-scale metabolic model of Escherichia coli C: 234 reactions and 24 genes (part 1 of 2).
The model file names no subsystems; reactions are grouped by the subsystem or pathway that their identifiers have in BiGG, VMH, KEGG or MetaCyc, so a group may be only a fragment of its pathway.

1. Acyl-(acyl carrier protein):phosphate acyltransferase (C12:0)
   Dodecanoyl-ACP (n-C12:0ACP) + H+ + Phosphate -> Acyl carrier protein + Dodecanoly-phosphate (n-C12:0)  (cytosol)
   Genes: AcpP and PlsX
   MetaNetX MNXR95395

2. Acyl-phosphate:glycerol-3-phosphate acyltransferase (C12:0)
   Dodecanoly-phosphate (n-C12:0) + Glycerol 3-phosphate -> 1-dodecanoyl-sn-glycerol 3-phosphate + H+ + Phosphate  (cytosol)
   Genes: PlsY
   MetaNetX MNXR95869

3. 1-tetradecanoyl-sn-glycerol 3-phosphate O-acyltransferase (n-C12:0), EC 2.3.1.51
   1-dodecanoyl-sn-glycerol 3-phosphate + Dodecanoyl-ACP (n-C12:0ACP) -> Acyl carrier protein + 1,2-didodecanoyl-sn-glycerol 3-phosphate  (cytosol)
   Genes: PlsC
   MetaNetX MNXR95558

4. CDP-diacylglycerol synthetase (n-C12:0), EC 2.7.7.41
   CTP + H+ + 1,2-didodecanoyl-sn-glycerol 3-phosphate -> CDP-1,2-didodecanoylglycerol + Diphosphate  (cytosol)
   Genes: CdsA
   MetaNetX MNXR97154

5. CDP-Diacylglycerol pyrophostatase (n-C12:0), EC 3.6.1.26
   CDP-1,2-didodecanoylglycerol + H2O -> CMP + 2 H+ + 1,2-didodecanoyl-sn-glycerol 3-phosphate  (cytosol)
   Genes: Cdh
   MetaNetX MNXR96500

6. Phosphatidate phosphatase (n-C12:0)
   H2O + 1,2-didodecanoyl-sn-glycerol 3-phosphate -> 1,2-Diacyl-sn-glycerol (didodecanoyl, n-C12:0) + Phosphate  (cytosol)
   Genes: PgpB
   MetaNetX MNXR102347

7. Phosphatidylglycerol synthase (n-C12:0), EC 2.7.8.5
   CDP-1,2-didodecanoylglycerol + Glycerol 3-phosphate -> CMP + H+ + Phosphatidylglycerophosphate (didodecanoyl, n-C12:0)  (cytosol)
   Genes: PgsA
   MetaNetX MNXR102589

8. Phosphatidylglycerol phosphate phosphatase (n-C14:0), EC 3.1.3.27
   H2O + Phosphatidylglycerophosphate (didodecanoyl, n-C12:0) -> Phosphatidylglycerol (didodecanoyl, n-C12:0) + Phosphate  (cytosol)
   Genes: PgpB or PgpA
   MetaNetX MNXR102560

9. Lysophospholipase L2 (acyltransferase, 2-acyl-glycerophosphoethanolamine, n-C12:0)
   2-Acyl-sn-glycero-3-phosphoethanolamine (n-C12:0) + Phosphatidylglycerol (didodecanoyl, n-C12:0) -> Acyl phosphatidylglycerol (n-C12:0) + Sn-Glycero-3-phosphoethanolamine  (cytosol)
   Genes: PldB
   MetaNetX MNXR101169

10. Glycerophosphodiester phosphodiesterase (Glycerophosphoethanolamine), EC 3.1.4.46, 3.1.4.2
   Sn-Glycero-3-phosphoethanolamine + H2O -> Ethanolamine + Glycerol 3-phosphate + H+  (cytosol)
   Genes: UgpQ
   Rhea 29320, 29322; KEGG R01470; MetaNetX MNXR100411

11. Acyl-phosphate:glycerol-3-phosphate acyltransferase (C14:0)
   Glycerol 3-phosphate + Tetradecanoyl-phosphate (n-C14:0) -> 1-tetradecanoyl-sn-glycerol 3-phosphate + H+ + Phosphate  (cytosol)
   Genes: PlsY
   MetaNetX MNXR95870

12. 1-tetradecanoyl-sn-glycerol 3-phosphate O-acyltransferase (n-C14:0), EC 2.3.1.51
   1-tetradecanoyl-sn-glycerol 3-phosphate + Myristoyl-ACP (n-C14:0ACP) -> Acyl carrier protein + 1,2-ditetradecanoyl-sn-glycerol 3-phosphate  (cytosol)
   Genes: PlsC
   MetaNetX MNXR95559

13. CDP-diacylglycerol synthetase (n-C14:0), EC 2.7.7.41
   CTP + H+ + 1,2-ditetradecanoyl-sn-glycerol 3-phosphate -> CDP-1,2-ditetradecanoylglycerol + Diphosphate  (cytosol)
   Genes: CdsA
   MetaNetX MNXR97155

14. CDP-Diacylglycerol pyrophostatase (n-C14:0), EC 3.6.1.26
   CDP-1,2-ditetradecanoylglycerol + H2O -> CMP + 2 H+ + 1,2-ditetradecanoyl-sn-glycerol 3-phosphate  (cytosol)
   Genes: Cdh
   MetaNetX MNXR96501

15. Phosphatidate phosphatase (n-C14:0)
   H2O + 1,2-ditetradecanoyl-sn-glycerol 3-phosphate -> 1,2-Diacyl-sn-glycerol (ditetradecanoyl, n-C14:0) + Phosphate  (cytosol)
   Genes: PgpB
   MetaNetX MNXR102348

16. Phosphatidylglycerol synthase (n-C14:0)
   CDP-1,2-ditetradecanoylglycerol + Glycerol 3-phosphate -> CMP + H+ + Phosphatidylglycerophosphate (ditetradecanoyl, n-C14:0)  (cytosol)
   Genes: PgsA
   MetaNetX MNXR102590

17. Phosphatidylglycerol phosphate phosphatase (n-C14:0)
   H2O + Phosphatidylglycerophosphate (ditetradecanoyl, n-C14:0) -> Phosphatidylglycerol (ditetradecanoyl, n-C14:0) + Phosphate  (cytosol)
   Genes: PgpB or PgpA
   MetaNetX MNXR102561

18. Lysophospholipase L2 (acyltransferase, 2-acyl-glycerophosphoethanolamine, n-C14:0)
   2-Acyl-sn-glycero-3-phosphoethanolamine (n-C14:0) + Phosphatidylglycerol (ditetradecanoyl, n-C14:0) -> Acyl phosphatidylglycerol (n-C14:0) + Sn-Glycero-3-phosphoethanolamine  (cytosol)
   Genes: PldB
   MetaNetX MNXR101170

19. Lysophospholipase L2 (acyltransferase, 2-acyl-glycerophosphoglycerol, n-C14:0)
   2-Acyl-sn-glycero-3-phosphoglycerol (n-C14:0) + Phosphatidylglycerol (ditetradecanoyl, n-C14:0) -> Acyl phosphatidylglycerol (n-C14:0) + Glycerophosphoglycerol  (cytosol)
   Genes: PldB
   MetaNetX MNXR101177

20. Glycerophosphodiester phosphodiesterase (Glycerophosphoglycerol), EC 3.1.4.46
   Glycerophosphoglycerol + H2O -> Glycerol 3-phosphate + Glycerol + H+  (cytosol)
   Genes: UgpQ
   MetaNetX MNXR100413

21. Acyl-phosphate:glycerol-3-phosphate acyltransferase (C14:1)
   Glycerol 3-phosphate + Tetradecanoyl-phosphate (n-C14:1) -> 1-tetradec-7-enoyl-sn-glycerol 3-phosphate + H+ + Phosphate  (cytosol)
   Genes: PlsY
   MetaNetX MNXR95871

22. 1-tetradec-7-enoyl-sn-glycerol 3-phosphate O-acyltransferase (n-C14:1), EC 2.3.1.51
   1-tetradec-7-enoyl-sn-glycerol 3-phosphate + Cis-tetradec-7-enoyl-[acyl-carrier protein] (n-C14:1) -> Acyl carrier protein + 1,2-ditetradec-7-enoyl-sn-glycerol 3-phosphate  (cytosol)
   Genes: PlsC
   MetaNetX MNXR95560

23. CDP-diacylglycerol synthetase (n-C14:1), EC 2.7.7.41
   CTP + H+ + 1,2-ditetradec-7-enoyl-sn-glycerol 3-phosphate -> CDP-1,2-ditetradec-7-enoylglycerol + Diphosphate  (cytosol)
   Genes: CdsA
   MetaNetX MNXR97156

24. CDP-Diacylglycerol pyrophostatase (n-C14:1), EC 3.6.1.26
   CDP-1,2-ditetradec-7-enoylglycerol + H2O -> CMP + 2 H+ + 1,2-ditetradec-7-enoyl-sn-glycerol 3-phosphate  (cytosol)
   Genes: Cdh
   MetaNetX MNXR96502

25. Phosphatidate phosphatase (n-C14:1)
   H2O + 1,2-ditetradec-7-enoyl-sn-glycerol 3-phosphate -> 1,2-Diacyl-sn-glycerol (ditetradec-7-enoyl, n-C14:1) + Phosphate  (cytosol)
   Genes: PgpB
   MetaNetX MNXR102349

26. Phosphatidylglycerol synthase (n-C14:1)
   CDP-1,2-ditetradec-7-enoylglycerol + Glycerol 3-phosphate -> CMP + H+ + Phosphatidylglycerophosphate (ditetradec-7-enoyl, n-C14:1)  (cytosol)
   Genes: PgsA
   MetaNetX MNXR102591

27. Phosphatidylglycerol phosphate phosphatase (n-C14:1)
   H2O + Phosphatidylglycerophosphate (ditetradec-7-enoyl, n-C14:1) -> Phosphatidylglycerol (ditetradec-7-enoyl, n-C14:1) + Phosphate  (cytosol)
   Genes: PgpB or PgpA
   MetaNetX MNXR102562

28. Lysophospholipase L2 (acyltransferase, 2-acyl-glycerophosphoethanolamine, n-C14:1)
   2-Acyl-sn-glycero-3-phosphoethanolamine (n-C14:1) + Phosphatidylglycerol (ditetradec-7-enoyl, n-C14:1) -> Acyl phosphatidylglycerol (n-C14:1) + Sn-Glycero-3-phosphoethanolamine  (cytosol)
   Genes: PldB
   MetaNetX MNXR101171

29. Lysophospholipase L2 (acyltransferase, 2-acyl-glycerophosphoglycerol, n-C14:1)
   2-Acyl-sn-glycero-3-phosphoglycerol (n-C14:1) + Phosphatidylglycerol (ditetradec-7-enoyl, n-C14:1) -> Acyl phosphatidylglycerol (n-C14:1) + Glycerophosphoglycerol  (cytosol)
   Genes: PldB
   MetaNetX MNXR101178

30. Phosphatidylserine syntase (n-C14:1)
   CDP-1,2-ditetradec-7-enoylglycerol + L-Serine -> CMP + H+ + Phosphatidylserine (ditetradec-7-enoyl, n-C14:1)  (cytosol)
   Genes: PssA
   MetaNetX MNXR103268

31. Phosphatidylserine decarboxylase (n-C14:1)
   H+ + Phosphatidylserine (ditetradec-7-enoyl, n-C14:1) -> CO2 + Phosphatidylethanolamine (ditetradec-7-enoyl, n-C14:1)  (cytosol)
   Genes: Psd
   MetaNetX MNXR103231

32. Acyl-phosphate:glycerol-3-phosphate acyltransferase (C16:0)
   Glycerol 3-phosphate + Hexadecanoyl-phosphate (n-C16:0) -> 1-hexadecanoyl-sn-glycerol 3-phosphate + H+ + Phosphate  (cytosol)
   Genes: PlsY
   MetaNetX MNXR95872

33. 1-hexadecanoyl-sn-glycerol 3-phosphate O-acyltransferase (n-C16:0), EC 2.3.1.51
   1-hexadecanoyl-sn-glycerol 3-phosphate + Palmitoyl-ACP (n-C16:0ACP) -> Acyl carrier protein + 1,2-dihexadecanoyl-sn-glycerol 3-phosphate  (cytosol)
   Genes: PlsC
   MetaNetX MNXR95561

34. CDP-diacylglycerol synthetase (n-C16:0), EC 2.7.7.41
   CTP + H+ + 1,2-dihexadecanoyl-sn-glycerol 3-phosphate -> CDP-1,2-dihexadecanoylglycerol + Diphosphate  (cytosol)
   Genes: CdsA
   MetaNetX MNXR97157

35. CDP-Diacylglycerol pyrophostatase (n-C16:0), EC 3.6.1.26
   CDP-1,2-dihexadecanoylglycerol + H2O -> CMP + 2 H+ + 1,2-dihexadecanoyl-sn-glycerol 3-phosphate  (cytosol)
   Genes: Cdh
   MetaNetX MNXR96503

36. Phosphatidate phosphatase (n-C16:0), EC 3.1.3.4
   H2O + 1,2-dihexadecanoyl-sn-glycerol 3-phosphate -> 1,2-Diacyl-sn-glycerol (dihexadecanoyl, n-C16:0) + Phosphate  (cytosol)
   Genes: PgpB
   MetaNetX MNXR102350

37. Phosphatidylglycerol synthase (n-C16:0), EC 2.7.8.5
   CDP-1,2-dihexadecanoylglycerol + Glycerol 3-phosphate -> CMP + H+ + Phosphatidylglycerophosphate (dihexadecanoyl, n-C16:0)  (cytosol)
   Genes: PgsA
   MetaNetX MNXR102592

38. Phosphatidylglycerol phosphate phosphatase (n-C16:0), EC 3.1.3.27
   H2O + Phosphatidylglycerophosphate (dihexadecanoyl, n-C16:0) -> Phosphatidylglycerol (dihexadecanoyl, n-C16:0) + Phosphate  (cytosol)
   Genes: PgpA or PgpB
   MetaNetX MNXR102563

39. Lysophospholipase L2 (acyltransferase, 2-acyl-glycerophosphoethanolamine, n-C16:0)
   2-Acyl-sn-glycero-3-phosphoethanolamine (n-C16:0) + Phosphatidylglycerol (dihexadecanoyl, n-C16:0) -> Acyl phosphatidylglycerol (n-C16:0) + Sn-Glycero-3-phosphoethanolamine  (cytosol)
   Genes: PldB
   MetaNetX MNXR101172

40. Lysophospholipase L2 (acyltransferase, 2-acyl-glycerophosphoglycerol, n-C16:0)
   2-Acyl-sn-glycero-3-phosphoglycerol (n-C16:0) + Phosphatidylglycerol (dihexadecanoyl, n-C16:0) -> Acyl phosphatidylglycerol (n-C16:0) + Glycerophosphoglycerol  (cytosol)
   Genes: PldB
   MetaNetX MNXR101179

41. Phosphatidylserine syntase (n-C16:0), EC 2.7.8.8
   CDP-1,2-dihexadecanoylglycerol + L-Serine -> CMP + H+ + Phosphatidylserine (dihexadecanoyl, n-C16:0)  (cytosol)
   Genes: PssA
   MetaNetX MNXR103269

42. Phosphatidylserine decarboxylase (n-C16:0), EC 4.1.1.65
   H+ + Phosphatidylserine (dihexadecanoyl, n-C16:0) -> CO2 + Phosphatidylethanolamine (dihexadecanoyl, n-C16:0)  (cytosol)
   Genes: Psd
   MetaNetX MNXR103232

43. Acyl-phosphate:glycerol-3-phosphate acyltransferase (C16:1)
   Glycerol 3-phosphate + Hexadecanoyl-phosphate (n-C16:1) -> 1-hexadec-9-enoyl-sn-glycerol 3-phosphate + H+ + Phosphate  (cytosol)
   Genes: PlsY
   MetaNetX MNXR95873

44. 1-hexadec-7-enoyl-sn-glycerol 3-phosphate O-acyltransferase (n-C16:1), EC 2.3.1.51
   1-hexadec-9-enoyl-sn-glycerol 3-phosphate + Cis-hexadec-9-enoyl-[acyl-carrier protein] (n-C16:1) -> Acyl carrier protein + 1,2-dihexadec-9-enoyl-sn-glycerol 3-phosphate  (cytosol)
   Genes: PlsC
   MetaNetX MNXR95564

45. CDP-diacylglycerol synthetase (n-C16:1), EC 2.7.7.41
   CTP + H+ + 1,2-dihexadec-9-enoyl-sn-glycerol 3-phosphate -> CDP-1,2-dihexadec-9-enoylglycerol + Diphosphate  (cytosol)
   Genes: CdsA
   MetaNetX MNXR97159

46. CDP-Diacylglycerol pyrophostatase (n-C16:1), EC 3.6.1.26
   CDP-1,2-dihexadec-9-enoylglycerol + H2O -> CMP + 2 H+ + 1,2-dihexadec-9-enoyl-sn-glycerol 3-phosphate  (cytosol)
   Genes: Cdh
   MetaNetX MNXR96505

47. Phosphatidate phosphatase (n-C16:1)
   H2O + 1,2-dihexadec-9-enoyl-sn-glycerol 3-phosphate -> 1,2-Diacyl-sn-glycerol (dihexadec-9-enoyl, n-C16:1) + Phosphate  (cytosol)
   Genes: PgpB
   MetaNetX MNXR102353

48. Phosphatidylglycerol synthase (n-C16:1), EC 2.7.8.5
   CDP-1,2-dihexadec-9-enoylglycerol + Glycerol 3-phosphate -> CMP + H+ + Phosphatidylglycerophosphate (dihexadec-9-enoyl, n-C16:1)  (cytosol)
   Genes: PgsA
   MetaNetX MNXR102594

49. Phosphatidylglycerol phosphate phosphatase (n-C16:1), EC 3.1.3.27
   H2O + Phosphatidylglycerophosphate (dihexadec-9-enoyl, n-C16:1) -> Phosphatidylglycerol (dihexadec-9-enoyl, n-C16:1) + Phosphate  (cytosol)
   Genes: PgpB or PgpA
   MetaNetX MNXR102565

50. Cyclopropane fatty acid synthase (Phosphatidylglycerol, n-C16:0), EC 2.1.1.79
   2 S-Adenosyl-L-methionine + Phosphatidylglycerol (dihexadec-9-enoyl, n-C16:1) -> 2 S-Adenosyl-L-homocysteine + Cyclopropane phosphatidylglycerol (dihexadec-9,10-cyclo-anoyl, n-C16:0 cyclo) + 2 H+  (cytosol)
   Genes: Cfa
   MetaNetX MNXR96653

51. Lysophospholipase L2 (acyltransferase, 2-acyl-glycerophosphoethanolamine, n-C16:1)
   2-Acyl-sn-glycero-3-phosphoethanolamine (n-C16:1) + Phosphatidylglycerol (dihexadec-9-enoyl, n-C16:1) -> Acyl phosphatidylglycerol (n-C16:1) + Sn-Glycero-3-phosphoethanolamine  (cytosol)
   Genes: PldB
   MetaNetX MNXR101173

52. Lysophospholipase L2 (acyltransferase, 2-acyl-glycerophosphoglycerol, n-C16:1)
   2-Acyl-sn-glycero-3-phosphoglycerol (n-C16:1) + Phosphatidylglycerol (dihexadec-9-enoyl, n-C16:1) -> Acyl phosphatidylglycerol (n-C16:1) + Glycerophosphoglycerol  (cytosol)
   Genes: PldB
   MetaNetX MNXR101180

53. Phosphatidylserine syntase (n-C16:1), EC 2.7.8.8
   CDP-1,2-dihexadec-9-enoylglycerol + L-Serine -> CMP + H+ + Phosphatidylserine (dihexadec-9-enoyl, n-C16:1)  (cytosol)
   Genes: PssA
   MetaNetX MNXR103270

54. Phosphatidylserine decarboxylase (n-C16:1), EC 4.1.1.65
   H+ + Phosphatidylserine (dihexadec-9-enoyl, n-C16:1) -> CO2 + Phosphatidylethanolamine (dihexadec-9enoyl, n-C16:1)  (cytosol)
   Genes: Psd
   MetaNetX MNXR103233

55. Cyclopropane fatty acid synthase (Phosphatidylethanolamine, n-C16:0), EC 2.1.1.79
   2 S-Adenosyl-L-methionine + Phosphatidylethanolamine (dihexadec-9enoyl, n-C16:1) -> 2 S-Adenosyl-L-homocysteine + Cyclopropane phosphatidylethanolamine (dihexadec-9,10-cyclo-anoyl, n-C16:0 cyclo) + 2 H+  (cytosol)
   Genes: Cfa
   MetaNetX MNXR96652

56. Acyl-phosphate:glycerol-3-phosphate acyltransferase (C18:0)
   Glycerol 3-phosphate + Octadecanoyl-phosphate (n-C18:0) -> 1-octadecanoyl-sn-glycerol 3-phosphate + H+ + Phosphate  (cytosol)
   Genes: PlsY
   MetaNetX MNXR95874

57. 1-octadecanoyl-sn-glycerol 3-phosphate O-acyltransferase (n-C18:0), EC 2.3.1.51
   1-octadecanoyl-sn-glycerol 3-phosphate + Octadecanoyl-ACP (n-C18:0ACP) -> Acyl carrier protein + 1,2-dioctadecanoyl-sn-glycerol 3-phosphate  (cytosol)
   Genes: PlsC
   MetaNetX MNXR95565

58. CDP-diacylglycerol synthetase (n-C18:0), EC 2.7.7.41
   CTP + H+ + 1,2-dioctadecanoyl-sn-glycerol 3-phosphate -> CDP-1,2-dioctadecanoylglycerol + Diphosphate  (cytosol)
   Genes: CdsA
   MetaNetX MNXR97160

59. CDP-Diacylglycerol pyrophostatase (n-C18:0), EC 3.6.1.26
   CDP-1,2-dioctadecanoylglycerol + H2O -> CMP + 2 H+ + 1,2-dioctadecanoyl-sn-glycerol 3-phosphate  (cytosol)
   Genes: Cdh
   MetaNetX MNXR96506

60. Phosphatidate phosphatase (n-C18:0)
   H2O + 1,2-dioctadecanoyl-sn-glycerol 3-phosphate -> 1,2-Diacyl-sn-glycerol (dioctadecanoyl, n-C18:0) + Phosphate  (cytosol)
   Genes: PgpB
   MetaNetX MNXR102354

61. Phosphatidylglycerol synthase (n-C18:0), EC 2.7.8.5
   CDP-1,2-dioctadecanoylglycerol + Glycerol 3-phosphate -> CMP + H+ + Phosphatidylglycerophosphate (dioctadecanoyl, n-C18:0)  (cytosol)
   Genes: PgsA
   MetaNetX MNXR102595

62. Phosphatidylglycerol phosphate phosphatase (n-C18:0), EC 3.1.3.27
   H2O + Phosphatidylglycerophosphate (dioctadecanoyl, n-C18:0) -> Phosphatidylglycerol (dioctadecanoyl, n-C18:0) + Phosphate  (cytosol)
   Genes: PgpA or PgpB
   MetaNetX MNXR102566

63. Lysophospholipase L2 (acyltransferase, 2-acyl-glycerophosphoethanolamine, n-C18:0)
   2-Acyl-sn-glycero-3-phosphoethanolamine (n-C18:0) + Phosphatidylglycerol (dioctadecanoyl, n-C18:0) -> Acyl phosphatidylglycerol (n-C18:0) + Sn-Glycero-3-phosphoethanolamine  (cytosol)
   Genes: PldB
   MetaNetX MNXR101174

64. Lysophospholipase L2 (acyltransferase, 2-acyl-glycerophosphoglycerol, n-C18:0)
   2-Acyl-sn-glycero-3-phosphoglycerol (n-C18:0) + Phosphatidylglycerol (dioctadecanoyl, n-C18:0) -> Acyl phosphatidylglycerol (n-C18:0) + Glycerophosphoglycerol  (cytosol)
   Genes: PldB
   MetaNetX MNXR101181

65. Phosphatidylserine syntase (n-C18:0), EC 2.7.8.8
   CDP-1,2-dioctadecanoylglycerol + L-Serine -> CMP + H+ + Phosphatidylserine (dioctadecanoyl, n-C18:0)  (cytosol)
   Genes: PssA
   MetaNetX MNXR103271

66. Phosphatidylserine decarboxylase (n-C18:0), EC 4.1.1.65
   H+ + Phosphatidylserine (dioctadecanoyl, n-C18:0) -> CO2 + Phosphatidylethanolamine (dioctadecanoyl, n-C18:0)  (cytosol)
   Genes: Psd
   MetaNetX MNXR103234

67. Acyl-phosphate:glycerol-3-phosphate acyltransferase (C18:1)
   Glycerol 3-phosphate + Octadecanoyl-phosphate (n-C18:1) -> 1-octadec-11-enoyl-sn-glycerol 3-phosphate + H+ + Phosphate  (cytosol)
   Genes: PlsY
   MetaNetX MNXR95875

68. 1-octadec-7-enoyl-sn-glycerol 3-phosphate O-acyltransferase (n-C18:1), EC 2.3.1.51
   1-octadec-11-enoyl-sn-glycerol 3-phosphate + Cis-octadec-11-enoyl-[acyl-carrier protein] (n-C18:1) -> Acyl carrier protein + 1,2-dioctadec-11-enoyl-sn-glycerol 3-phosphate  (cytosol)
   Genes: PlsC
   MetaNetX MNXR95567

69. CDP-diacylglycerol synthetase (n-C18:1), EC 2.7.7.41
   CTP + H+ + 1,2-dioctadec-11-enoyl-sn-glycerol 3-phosphate -> CDP-1,2-dioctadec-11-enoylglycerol + Diphosphate  (cytosol)
   Genes: CdsA
   MetaNetX MNXR97161

70. CDP-Diacylglycerol pyrophostatase (n-C18:1), EC 3.6.1.26
   CDP-1,2-dioctadec-11-enoylglycerol + H2O -> CMP + 2 H+ + 1,2-dioctadec-11-enoyl-sn-glycerol 3-phosphate  (cytosol)
   Genes: Cdh
   MetaNetX MNXR96507

71. Phosphatidate phosphatase (n-C18:1)
   H2O + 1,2-dioctadec-11-enoyl-sn-glycerol 3-phosphate -> 1,2-Diacyl-sn-glycerol (dioctadec-11-enoyl, n-C18:1) + Phosphate  (cytosol)
   Genes: PgpB
   MetaNetX MNXR102356

72. Phosphatidylglycerol synthase (n-C18:1), EC 2.7.8.5
   CDP-1,2-dioctadec-11-enoylglycerol + Glycerol 3-phosphate -> CMP + H+ + Phosphatidylglycerophosphate (dioctadec-11-enoyl, n-C18:1)  (cytosol)
   Genes: PgsA
   MetaNetX MNXR102596

73. Phosphatidylglycerol phosphate phosphatase (n-C18:1), EC 3.1.3.27
   H2O + Phosphatidylglycerophosphate (dioctadec-11-enoyl, n-C18:1) -> Phosphatidylglycerol (dioctadec-11-enoyl, n-C18:1) + Phosphate  (cytosol)
   Genes: PgpB or PgpA
   MetaNetX MNXR102567

74. Cyclopropane fatty acid synthase (Phosphatidylglycerol, n-C18:0), EC 2.1.1.79
   2 S-Adenosyl-L-methionine + Phosphatidylglycerol (dioctadec-11-enoyl, n-C18:1) -> 2 S-Adenosyl-L-homocysteine + Cyclopropane phosphatidylglycerol (dioctadec-11,12-cyclo-anoyl, n-C18:0 cyclo) + 2 H+  (cytosol)
   Genes: Cfa
   MetaNetX MNXR96655

75. Lysophospholipase L2 (acyltransferase, 2-acyl-glycerophosphoethanolamine, n-C18:1)
   2-Acyl-sn-glycero-3-phosphoethanolamine (n-C18:1) + Phosphatidylglycerol (dioctadec-11-enoyl, n-C18:1) -> Acyl phosphatidylglycerol (n-C18:1) + Sn-Glycero-3-phosphoethanolamine  (cytosol)
   Genes: PldB
   MetaNetX MNXR101175

76. Lysophospholipase L2 (acyltransferase, 2-acyl-glycerophosphoglycerol, n-C18:1)
   2-Acyl-sn-glycero-3-phosphoglycerol (n-C18:1) + Phosphatidylglycerol (dioctadec-11-enoyl, n-C18:1) -> Acyl phosphatidylglycerol (n-C18:1) + Glycerophosphoglycerol  (cytosol)
   Genes: PldB
   MetaNetX MNXR101182

77. Phosphatidylserine syntase (n-C18:1), EC 2.7.8.8
   CDP-1,2-dioctadec-11-enoylglycerol + L-Serine -> CMP + H+ + Phosphatidylserine (dioctadec-11-enoyl, n-C18:1)  (cytosol)
   Genes: PssA
   MetaNetX MNXR103272

78. Phosphatidylserine decarboxylase (n-C18:1), EC 4.1.1.65
   H+ + Phosphatidylserine (dioctadec-11-enoyl, n-C18:1) -> CO2 + Phosphatidylethanolamine (dioctadec-11-enoyl, n-C18:1)  (cytosol)
   Genes: Psd
   MetaNetX MNXR103235

79. Cyclopropane fatty acid synthase (Phosphatidylethanolamine, n-C18:0), EC 2.1.1.79
   2 S-Adenosyl-L-methionine + Phosphatidylethanolamine (dioctadec-11-enoyl, n-C18:1) -> 2 S-Adenosyl-L-homocysteine + Cyclopropane phosphatidylethanolamine (dioctadec-11,12-cyclo-anoyl, n-C18:0 cyclo) + 2 H+  (cytosol)
   Genes: Cfa
   MetaNetX MNXR96654

80. Phosphatidylserine syntase (n-C14:0)
   CDP-1,2-ditetradecanoylglycerol + L-Serine -> CMP + H+ + Phosphatidylserine (ditetradecanoyl, n-C14:0)  (cytosol)
   Genes: PssA
   MetaNetX MNXR103267

81. Phosphatidylserine decarboxylase (n-C14:0)
   H+ + Phosphatidylserine (ditetradecanoyl, n-C14:0) -> CO2 + Phosphatidylethanolamine (ditetradecanoyl, n-C14:0)  (cytosol)
   Genes: Psd
   MetaNetX MNXR103230

82. Lysophospholipase L2 (acyltransferase, 2-acyl-glycerophosphoglycerol, n-C12:0)
   2-Acyl-sn-glycero-3-phosphoglycerol (n-C12:0) + Phosphatidylglycerol (didodecanoyl, n-C12:0) -> Acyl phosphatidylglycerol (n-C12:0) + Glycerophosphoglycerol  (cytosol)
   Genes: PldB
   MetaNetX MNXR101176

83. Phosphatidylserine syntase (n-C12:0), EC 2.7.8.8
   CDP-1,2-didodecanoylglycerol + L-Serine -> CMP + H+ + Phosphatidylserine (didodecanoyl, n-C12:0)  (cytosol)
   Genes: PssA
   MetaNetX MNXR103266

84. Phosphatidylserine decarboxylase (n-C12:0), EC 4.1.1.65
   H+ + Phosphatidylserine (didodecanoyl, n-C12:0) -> CO2 + Phosphatidylethanolamine (didodecanoyl, n-C12:0)  (cytosol)
   Genes: Psd
   MetaNetX MNXR103229

85. Acylphosphatase (C12:0)
   Dodecanoly-phosphate (n-C12:0) + H2O -> Dodecanoate (n-C12:0) + 2 H+ + Phosphate  (cytosol)
   Genes: YccX
   MetaNetX MNXR95876

86. 2-acyl-glycerophospho-ethanolamine acyltransferase (n-C12:0)
   2-Acyl-sn-glycero-3-phosphoethanolamine (n-C12:0) + ATP + Dodecanoate (n-C12:0) -> AMP + Phosphatidylethanolamine (didodecanoyl, n-C12:0) + Diphosphate  (cytosol)
   Genes: Aas
   MetaNetX MNXR94757

87. 2-acyl-glycerophospho-glycerol acyltransferase (n-C12:0)
   2-Acyl-sn-glycero-3-phosphoglycerol (n-C12:0) + ATP + Dodecanoate (n-C12:0) -> AMP + Phosphatidylglycerol (didodecanoyl, n-C12:0) + Diphosphate  (cytosol)
   Genes: Aas
   MetaNetX MNXR94771

88. Acyl-(acyl carrier protein):phosphate acyltransferase (C14:0)
   H+ + Myristoyl-ACP (n-C14:0ACP) + Phosphate -> Acyl carrier protein + Tetradecanoyl-phosphate (n-C14:0)  (cytosol)
   Genes: AcpP and PlsX
   MetaNetX MNXR95396

89. Acylphosphatase (C14:0)
   H2O + Tetradecanoyl-phosphate (n-C14:0) -> 2 H+ + Phosphate + Tetradecanoate (n-C14:0)  (cytosol)
   Genes: YccX
   MetaNetX MNXR95877

90. 2-acyl-glycerophospho-ethanolamine acyltransferase (n-C14:0)
   2-Acyl-sn-glycero-3-phosphoethanolamine (n-C14:0) + ATP + Tetradecanoate (n-C14:0) -> AMP + Phosphatidylethanolamine (ditetradecanoyl, n-C14:0) + Diphosphate  (cytosol)
   Genes: Aas
   MetaNetX MNXR94758

91. 2-acyl-glycerophospho-glycerol acyltransferase (n-C14:0)
   2-Acyl-sn-glycero-3-phosphoglycerol (n-C14:0) + ATP + Tetradecanoate (n-C14:0) -> AMP + Phosphatidylglycerol (ditetradecanoyl, n-C14:0) + Diphosphate  (cytosol)
   Genes: Aas
   MetaNetX MNXR94772

92. Acyl-(acyl carrier protein):phosphate acyltransferase (C14:1)
   H+ + Phosphate + Cis-tetradec-7-enoyl-[acyl-carrier protein] (n-C14:1) -> Acyl carrier protein + Tetradecanoyl-phosphate (n-C14:1)  (cytosol)
   Genes: AcpP and PlsX
   MetaNetX MNXR95397

93. Acylphosphatase (C14:1)
   H2O + Tetradecanoyl-phosphate (n-C14:1) -> 2 H+ + Phosphate + Tetradecenoate (n-C14:1)  (cytosol)
   Genes: YccX
   MetaNetX MNXR95878

94. 2-acyl-glycerophospho-ethanolamine acyltransferase (n-C14:1)
   2-Acyl-sn-glycero-3-phosphoethanolamine (n-C14:1) + ATP + Tetradecenoate (n-C14:1) -> AMP + Phosphatidylethanolamine (ditetradec-7-enoyl, n-C14:1) + Diphosphate  (cytosol)
   Genes: Aas
   MetaNetX MNXR94759

95. 2-acyl-glycerophospho-glycerol acyltransferase (n-C14:1)
   2-Acyl-sn-glycero-3-phosphoglycerol (n-C14:1) + ATP + Tetradecenoate (n-C14:1) -> AMP + Phosphatidylglycerol (ditetradec-7-enoyl, n-C14:1) + Diphosphate  (cytosol)
   Genes: Aas
   MetaNetX MNXR94773

96. Acyl-(acyl carrier protein):phosphate acyltransferase (C16:0)
   H+ + Palmitoyl-ACP (n-C16:0ACP) + Phosphate -> Acyl carrier protein + Hexadecanoyl-phosphate (n-C16:0)  (cytosol)
   Genes: AcpP and PlsX
   MetaNetX MNXR95398

97. Acylphosphatase (C16:0)
   H2O + Hexadecanoyl-phosphate (n-C16:0) -> 2 H+ + Hexadecanoate (n-C16:0) + Phosphate  (cytosol)
   Genes: YccX
   MetaNetX MNXR95879

98. 2-acyl-glycerophospho-ethanolamine acyltransferase (n-C16:0), EC 2.3.1.40
   2-Acyl-sn-glycero-3-phosphoethanolamine (n-C16:0) + ATP + Hexadecanoate (n-C16:0) -> AMP + Phosphatidylethanolamine (dihexadecanoyl, n-C16:0) + Diphosphate  (cytosol)
   Genes: Aas
   MetaNetX MNXR94760

99. 2-acyl-glycerophospho-glycerol acyltransferase (n-C16:0)
   2-Acyl-sn-glycero-3-phosphoglycerol (n-C16:0) + ATP + Hexadecanoate (n-C16:0) -> AMP + Phosphatidylglycerol (dihexadecanoyl, n-C16:0) + Diphosphate  (cytosol)
   Genes: Aas
   MetaNetX MNXR94774

100. Acyl-(acyl carrier protein):phosphate acyltransferase (C16:1)
   H+ + Cis-hexadec-9-enoyl-[acyl-carrier protein] (n-C16:1) + Phosphate -> Acyl carrier protein + Hexadecanoyl-phosphate (n-C16:1)  (cytosol)
   Genes: AcpP and PlsX
   MetaNetX MNXR95399

101. Acylphosphatase (C16:1)
   H2O + Hexadecanoyl-phosphate (n-C16:1) -> 2 H+ + Hexadecenoate (n-C16:1) + Phosphate  (cytosol)
   Genes: YccX
   MetaNetX MNXR95880

102. 2-acyl-glycerophospho-ethanolamine acyltransferase (n-C16:1)
   2-Acyl-sn-glycero-3-phosphoethanolamine (n-C16:1) + ATP + Hexadecenoate (n-C16:1) -> AMP + Phosphatidylethanolamine (dihexadec-9enoyl, n-C16:1) + Diphosphate  (cytosol)
   Genes: Aas
   MetaNetX MNXR94761

103. 2-acyl-glycerophospho-glycerol acyltransferase (n-C16:1)
   2-Acyl-sn-glycero-3-phosphoglycerol (n-C16:1) + ATP + Hexadecenoate (n-C16:1) -> AMP + Phosphatidylglycerol (dihexadec-9-enoyl, n-C16:1) + Diphosphate  (cytosol)
   Genes: Aas
   MetaNetX MNXR94775

104. Acyl-(acyl carrier protein):phosphate acyltransferase (C18:0)
   H+ + Octadecanoyl-ACP (n-C18:0ACP) + Phosphate -> Acyl carrier protein + Octadecanoyl-phosphate (n-C18:0)  (cytosol)
   Genes: AcpP and PlsX
   MetaNetX MNXR95400

105. Acylphosphatase (C18:0)
   H2O + Octadecanoyl-phosphate (n-C18:0) -> 2 H+ + Octadecanoate (n-C18:0) + Phosphate  (cytosol)
   Genes: YccX
   MetaNetX MNXR95881

106. 2-acyl-glycerophospho-ethanolamine acyltransferase (n-C18:0), EC 2.3.1.40
   2-Acyl-sn-glycero-3-phosphoethanolamine (n-C18:0) + ATP + Octadecanoate (n-C18:0) -> AMP + Phosphatidylethanolamine (dioctadecanoyl, n-C18:0) + Diphosphate  (cytosol)
   Genes: Aas
   MetaNetX MNXR94762

107. 2-acyl-glycerophospho-glycerol acyltransferase (n-C18:0)
   2-Acyl-sn-glycero-3-phosphoglycerol (n-C18:0) + ATP + Octadecanoate (n-C18:0) -> AMP + Phosphatidylglycerol (dioctadecanoyl, n-C18:0) + Diphosphate  (cytosol)
   Genes: Aas
   MetaNetX MNXR94776

108. Acyl-(acyl carrier protein):phosphate acyltransferase (C18:1)
   H+ + Cis-octadec-11-enoyl-[acyl-carrier protein] (n-C18:1) + Phosphate -> Acyl carrier protein + Octadecanoyl-phosphate (n-C18:1)  (cytosol)
   Genes: AcpP and PlsX
   MetaNetX MNXR95401

109. Acylphosphatase (C18:1)
   H2O + Octadecanoyl-phosphate (n-C18:1) -> 2 H+ + Octadecenoate (n-C18:1) + Phosphate  (cytosol)
   Genes: YccX
   MetaNetX MNXR95882

110. 2-acyl-glycerophospho-ethanolamine acyltransferase (n-C18:1)
   2-Acyl-sn-glycero-3-phosphoethanolamine (n-C18:1) + ATP + Octadecenoate (n-C18:1) -> AMP + Phosphatidylethanolamine (dioctadec-11-enoyl, n-C18:1) + Diphosphate  (cytosol)
   Genes: Aas
   MetaNetX MNXR94763

111. 2-acyl-glycerophospho-glycerol acyltransferase (n-C18:1)
   2-Acyl-sn-glycero-3-phosphoglycerol (n-C18:1) + ATP + Octadecenoate (n-C18:1) -> AMP + Phosphatidylglycerol (dioctadec-11-enoyl, n-C18:1) + Diphosphate  (cytosol)
   Genes: Aas
   MetaNetX MNXR94777

112. Apolipoprotein N-acyltransferase (phosphatidylethanolamine, periplasm)
   Applipoprotein + Phosphatidylethanolamine (dihexadecanoyl, n-C16:0) -> 2-Acyl-sn-glycero-3-phosphoethanolamine (n-C16:0) + Lipoprotein  (periplasm)
   Genes: Lnt and Lpp
   MetaNetX MNXR95782

113. Aldose reductase (acetol)
   Acetol cytosol + H+ + NADH -> (R)-Propane-1,2-diol + NAD+  (cytosol)
   Genes: GldA
   MetaNetX MNXR95790

114. Lysophospholipase L2 (2-acylglycerophosphotidate, n-C12:0), EC 3.1.1.5
   2-dodecanoyl-sn-glycerol 3-phosphate + H2O -> Dodecanoate (n-C12:0) + Glycerol 3-phosphate + 2 H+  (cytosol)
   Genes: PldB
   MetaNetX MNXR101162

115. Lysophospholipase L2 (2-acylglycerophosphotidate, n-C14:0), EC 3.1.1.5
   2-tetradecanoyl-sn-glycerol 3-phosphate + H2O -> Glycerol 3-phosphate + 2 H+ + Tetradecanoate (n-C14:0)  (cytosol)
   Genes: PldB
   MetaNetX MNXR101163

116. Lysophospholipase L2 (2-acylglycerophosphotidate, n-C14:1), EC 3.1.1.5
   2-tetradec-7-enoyl-sn-glycerol 3-phosphate + H2O -> Glycerol 3-phosphate + 2 H+ + Tetradecenoate (n-C14:1)  (cytosol)
   Genes: PldB
   MetaNetX MNXR101164

117. Lysophospholipase L2 (2-acylglycerophosphotidate, n-C16:0), EC 3.1.1.5
   2-hexadecanoyl-sn-glycerol 3-phosphate + H2O -> Glycerol 3-phosphate + 2 H+ + Hexadecanoate (n-C16:0)  (cytosol)
   Genes: PldB
   MetaNetX MNXR101165

118. Lysophospholipase L2 (2-acylglycerophosphotidate, n-C16:1)
   2-hexadec-9-enoyl-sn-glycerol 3-phosphate + H2O -> Glycerol 3-phosphate + 2 H+ + Hexadecenoate (n-C16:1)  (cytosol)
   Genes: PldB
   MetaNetX MNXR101166

Subsystem: Glycerophospholipid metabolism